MNXR175523: isoorientin 3'-methyltransferase

Reaction: S-adenosyl-L-homocysteine + 2 H(+) + isoscoparin = S-adenosyl-L-methionine + orientin
Mass and charge balanced.
Compounds:
- S-adenosyl-L-homocysteine (MNXM1102167; chebi:57856), C14H20N6O5S, charge 0, SMILES NC1=NC=NC2=C1N=CN2[C@@H]1O[C@H](CSCC[C@H]([NH3+])C(=O)[O-])[C@@H](O)[C@H]1O
- H(+) (MNXM1; mnx:PROTON), H, charge 1, SMILES [H+]
- isoscoparin (MNXM736534; chebi:58407), C22H21O11, charge -1, SMILES COC1=C(O)C=CC(C2=CC(=O)C3=C(C=C([O-])C([C@@H]4O[C@H](CO)[C@@H](O)[C@H](O)[C@H]4O)=C3O)O2)=C1
- S-adenosyl-L-methionine (MNXM1363767; chebi:59789), C15H23N6O5S, charge 1, SMILES C[S+](CC[C@H]([NH3+])C(=O)[O-])C[C@H]1O[C@@H](N2C=NC3=C2N=CN=C3N)[C@H](O)[C@@H]1O
- orientin (MNXM741608; chebi:7781), C21H20O11, charge 0, SMILES O=C1C=C(C2=CC(O)=C(O)C=C2)OC2=C([C@@H]3O[C@H](CO)[C@@H](O)[C@H](O)[C@H]3O)C(O)=CC(O)=C12
EC numbers: 2.1.1.78 (isoorientin 3'-O-methyltransferase)

The same reaction in each source database:
- ModelSEED rxn19949 (isoorientin 3'-methyltransferase; ISOORIENTIN-3-O-METHYLTRANSFERASE-RXN.c; S-adenosyl-L-methionine:isoorientin 3'-O-methyltransferase; isoorientin 3'-O-methyltransferase): S-Adenosyl-L-methionine + Orientin = S-Adenosyl-homocysteine + H+ + Isoscoparin
